Fbln1: innate immunity interactions
Curated in InnateDB. Organism: Mus musculus.

ELN interacts with Fbln1 (physical association). solid phase assay, PMID 10544250